N-isopropyl-N-phenyl-4-phenylenediamine
Homo sapiens, Comparative Toxicogenomics Database, MeSH C014627

Interactions in context:
- MBD5 gene SNP affects the susceptibility to N-isopropyl-N-phenyl-4-phenylenediamine (PMID 25622337)
